# DNA repair protein complementing XP-A cells (gene XPA, UniProt P23025, HMDBP12799); also called Xeroderma pigmentosum group A-complementing protein

Organism: Homo sapiens
Specific function: Involved in DNA excision repair. Initiates repair by binding to damaged sites with various affinities, depending on the photoproduct and the transcriptional state of the region. Required for UV-induced CHEK1 phosphorylation and the recruitment of CEP164 to cyclobutane pyrimidine dimmers (CPD), sites of DNA damage after UV irradiation.
Domains: XPA_C (PF05181), XPA_N (PF01286)

## Pathways
Nucleotide excision repair (map03420); Platinum drug resistance (map01524)

## Associated metabolites
Cyclobutane

## Gene Ontology
Biological process: nucleotide-excision repair, preincision complex assembly; nucleotide-excision repair, DNA damage recognition; global genome nucleotide-excision repair; response to auditory stimulus; nucleotide-excision repair, DNA duplex unwinding; nucleotide-excision repair, DNA incision; UV-damage excision repair; nucleotide-excision repair, preincision complex stabilization; nucleotide-excision repair, DNA incision, 5'-to lesion; nucleotide-excision repair, DNA incision, 3'-to lesion; nucleotide-excision repair involved in interstrand cross-link repair; base-excision repair; DNA repair; UV protection; protein localization to nucleus; transcription-coupled nucleotide-excision repair
Cellular component: cytoplasm; nucleotide-excision repair factor 1 complex; nucleoplasm; nucleus; intercellular bridge
Molecular function: metal ion binding; protein homodimerization activity; protein domain specific binding; sequence-specific double-stranded DNA binding; damaged DNA binding

## References
PMID 15489334, PMID 19413330, PMID 15164053, PMID 20304803, PMID 10447254, PMID 22814378, PMID 23186163, PMID 28112733, PMID 25218447, PMID 2234061, PMID 8294029, PMID 7700386, PMID 8543191, PMID 1918083, PMID 1601884, PMID 8504220, PMID 16540648, PMID 19197159, PMID 9699634, PMID 10563794, PMID 1339397, PMID 1372103, PMID 9671271